MNXR100233: Glucuronosyltransferase (tryptophanyl)

Reaction: UDP (MNXM1102128) + Tryptophanyl-beta-D-glucuronide (MNXM148524) = UDP-alpha-D-glucuronate (MNXM1104890) + L-tryptophan (MNXM741553)
Not balanced or not checked.
Compounds:
- UDP (MNXM1102128; chebi:58223), C9H11N2O12P2, charge -3, SMILES O=C1C=CN([C@@H]2O[C@H](COP(=O)([O-])OP(=O)([O-])[O-])[C@@H](O)[C@H]2O)C(=O)N1
- Tryptophanyl-beta-D-glucuronide (MNXM148524; biggM:trpglcur)
- UDP-alpha-D-glucuronate (MNXM1104890; chebi:58052), C15H19N2O18P2, charge -3, SMILES O=C1C=CN([C@@H]2O[C@H](COP(=O)([O-])OP(=O)([O-])O[C@H]3O[C@H](C(=O)[O-])[C@@H](O)[C@H](O)[C@H]3O)[C@@H](O)[C@H]2O)C(=O)N1
- L-tryptophan (MNXM741553; chebi:57912), C11H12N2O2, charge 0, SMILES [NH3+][C@@H](CC1=CNC2=C1C=CC=C2)C(=O)[O-]

The same reaction in each source database:
- BiGG GLCURT (Glucuronosyltransferase (tryptophanyl)): UDP C9H11N2O12P2 + Tryptophanyl-beta-D-glucuronide = L-Tryptophan + UDP-D-glucuronate
